Type: peptide

Targets:
GAL1 receptor [GALR1] (agonist; pKi 5.6; human; PMID 21333705)
GAL2 receptor [GALR2] (agonist; pKi 7.4; human; PMID 21333705)
GAL3 receptor [GALR3] (agonist; pKi 6.2; human; PMID 21333705)

Ligand: M1152